Organism: Mus musculus
Source: miRTarBase
Content: experimentally tested microRNA to target interactions; genes are those of the organism named

Weak evidence from HITS-CLIP聽, PMID 24038734 (1):
Mill2

microRNA: hsa-miR-1587
